Reaction class: C2c-C5a:N2a+*-*+O5a:C1a+N1b-C1a+N1b
KEGG reaction class RC03553 (atom-type changes at the reaction centre, the different atoms and the matched atoms)

Substrate-product pairs:
* UDP-2,3-diacetamido-2,3-dideoxy-alpha-D-mannuronate / UDP-2,3-dideoxy-2-acetamido-3-acetamidino-alpha-D-mannuronic acid
* UDP-N-acetyl-beta-L-fucosamine / UDP-2,6-dideoxy-2-acetamidino-beta-L-galactose

Reactions:
* UDP-N-acetyl-beta-L-fucosamine <=> UDP-2,6-dideoxy-2-acetamidino-beta-L-galactose (R12584)
* UDP-2,3-diacetamido-2,3-dideoxy-alpha-D-mannuronate <=> UDP-2,3-dideoxy-2-acetamido-3-acetamidino-alpha-D-mannuronic acid (R12586)

Pathways:
* Biosynthesis of various nucleotide sugars (rn00541)
* Metabolic pathways (rn01100)
* Biosynthesis of nucleotide sugars (rn01250)

Orthologs:
* putative aminotransferase (K24259)
* aminotransferase (K24326)
